A lipid-related gene of Rattus norvegicus (LIPID MAPS Proteome Database).

KEGG pathways: Glycosylphosphatidylinositol(GPI)-anchor biosynthesis; GPI-anchor biosynthesis, core oligosaccharide; Metabolic pathways
Reactome pathways: Metabolism of proteins; Post-translational modification: synthesis of GPI-anchored proteins; Post-translational protein modification; Synthesis of glycosylphosphatidylinositol (GPI)
GO function: mannosyltransferase activity (IEA)
GO process: GPI anchor biosynthetic process (IEA)
GO component: endoplasmic reticulum membrane (IEA)
Domains: GPI mannosyltransferase

The entry described above is Pigb, phosphatidylinositol glycan anchor biosynthesis, class B (Rattus norvegicus).